Pathway figure: Schematic diagram overviewing the methods of this analysis
Paper: Identifying Gene Predictors of Chemicals Linked With Breast Cancer: A Machine Learning Analysis of MCF7 Cellular Transcriptomic Screening Data. Lauren E. Koval, et al. Environ Mol Mutagen. 2025 Sep 11;66(8). PMC12574692, F1

Caption: A schematic diagram overviewing the methods of this analysis. They included (1) dataset generation and acquisition, (2) random forest modeling to identify understudied chemicals with properties more similar to chemicals with a putative association with breast cancer, and (3) pathway analysis run on informative genes from the random forest modeling and assessment of expression patterns of these genes in a human populations. The green check indicates chemicals that have been tested but do not show elevated risk for breast cancer risk, the pink tumor indicates chemicals that do have a known association with increased breast cancer risk, and the yellow question mark indicates chemicals that have not been thoroughly screened for breast cancer related outcomes
